Reaction: (9Z,12Z)-octadecadienoate + H(+) + (9S)-hydroperoxy-(10E,12Z,15Z)-octadecatrienoate = 9,10-epoxy-(12Z)-octadecenoate + 9(S)-HOTrE
Mass and charge balanced.
Compounds:
- (9Z,12Z)-octadecadienoate (MNXM1108069; chebi:30245), C18H31O2, charge -1, SMILES CCCCC/C=C\C/C=C\CCCCCCCC(=O)[O-]
- H(+) (MNXM1; mnx:PROTON), H, charge 1, SMILES [H+]
- (9S)-hydroperoxy-(10E,12Z,15Z)-octadecatrienoate (MNXM2302; chebi:60962), C18H29O4, charge -1, SMILES CC/C=C\C/C=C\C=C\[C@H](CCCCCCCC(=O)[O-])OO
- 9,10-epoxy-(12Z)-octadecenoate (MNXM1108383; chebi:84023), C18H31O3, charge -1, SMILES CCCCC/C=C\CC1OC1CCCCCCCC(=O)[O-]
- 9(S)-HOTrE (MNXM723544; chebi:80447), C18H30O3, charge 0, SMILES CC/C=C\C/C=C\C=C\[C@@H](O)CCCCCCCC(=O)O

The same reaction in each source database:
- MetaCyc: 9(S)-HpOTre + linoleate => 9(S)-HOTrE + (12Z)-9,10-epoxyocta-dec-12-enoate
- ModelSEED: Linoleate + 9(S)-HPOT = 9(S)-HOT + 9,10-epoxy-12-cis-octadecenoate

Names: plant seed peroxygenase
EC numbers: 1.11.2.3 (plant seed peroxygenase)
Source identifiers: MetaCyc RXN-12659, ModelSEED rxn41566
MetaNetX MNXR143835
